Organism: Homo sapiens

Regulation collected from pathway and interaction resources:
- BCL2L11 (Bcl-2-like protein 11) inhibits [this gene product] [Cui2007, HINT, HPRD, HuRI, IntAct, Lit-BM-17, SIGNOR, SPIKE, Wang; PMID 15694340, 17289999, 21199865, 33961781, 9731710, 16697956, 9430630, 32296183, 17145710]
- BAD (Bcl2-associated agonist of cell death) inhibits [this gene product] [Cui2007, DIP, HINT, HPRD, HuRI, IntAct, Lit-BM-17, SIGNOR, SPIKE, Wang; PMID 22000515, 11483855, 15694340, 12115603, 32296183, 10381646, 20603619, 17145710]
- BID (BH3-interacting domain death agonist) inhibits [this gene product] [HINT, HPRD, IntAct, Lit-BM-17, SPIKE; PMID 15694340, 16475813, 17289999, 33961781, 16697956, 17145710]
- BBC3 (Bcl-2-binding component 3, isoforms 1/2) inhibits [this gene product] [Cui2007, HINT, HPRD, IntAct, Lit-BM-17, SIGNOR, SPIKE, Wang; PMID 15694340, 33961781, 16697956, 17145710]
- BBC3 (Bcl-2-binding component 3, isoforms 3/4) inhibits [this gene product] [Cui2007, HINT, HPRD, IntAct, Lit-BM-17, SIGNOR, SPIKE, Wang; PMID 15694340, 33961781, 16697956, 17145710]
- BMF (Bcl-2-modifying factor) inhibits (majority of sources) or activates [this gene product] [Cui2007, HPRD, HuRI, InnateDB, IntAct, SPIKE, Wang; PMID 11546872, 25416956, 32296183]
- HRK (Activator of apoptosis harakiri) inhibits [this gene product] [Cui2007, HPRD, SPIKE, Wang; PMID 15694340, 17145710]
- CTNNB1 (Catenin beta-1) induces transcription of [this gene product] [Pavlidis2021, TFactS; PMID 19124064]
- FOXO1 (Forkhead box protein O1) represses transcription of [this gene product] [TFactS; PMID 15632117]
- HIF1A (Hypoxia-inducible factor 1-alpha) regulates transcription of [this gene product] [HTRIdb; PMID 19828020]
- TCF7L2 (Transcription factor 7-like 2) induces transcription of [this gene product] [Pavlidis2021, TFactS, DoRothEA confidence D; PMID 19124064]
- hsa-miR-133b targets the mRNA of [this gene product] [miR2Disease, miRDeathDB, miRTarBase, ncRDeathDB; PMID 19654003, 20056941, 24391788, 25414595, 27802259]
- hsa-miR-203a-3p targets the mRNA of [this gene product] [miRTarBase; PMID 21205209, 24219989, 26599571, 27142767]
- hsa-miR-122a;hsa-miR-122 targets the mRNA of [this gene product] [miRDeathDB, miRTarBase, ncRDeathDB; PMID 18692484, 27415790, 20150764]
- hsa-miR-122* targets the mRNA of [this gene product] [miRDeathDB, ncRDeathDB; PMID 18692484, 20150764]
- hsa-miR-125b targets the mRNA of [this gene product] [miRTarBase, ncRDeathDB; PMID 22824797, 25001178]
- hsa-miR-195-5p targets the mRNA of [this gene product] [miRTarBase, ncRDeathDB; PMID 23526568, 21947305]
- hsa-miR-335 targets the mRNA of [this gene product] [miRTarBase, ncRDeathDB; PMID 21822301, 23740614]
- hsa-miR-497 targets the mRNA of [this gene product] [miRTarBase, ncRDeathDB; PMID 33364236, 22969914]
- hsa-miR-630 targets the mRNA of [this gene product] [miRTarBase; PMID 21274007, 26263387]
- hsa-miR-125b-1-3p targets the mRNA of [this gene product] [ncRDeathDB; PMID 22824797]
- hsa-miR-125b-2* targets the mRNA of [this gene product] [ncRDeathDB; PMID 22824797]
- hsa-miR-135a targets the mRNA of [this gene product] [ncRDeathDB; PMID 19654003]
- hsa-miR-135a-3p targets the mRNA of [this gene product] [ncRDeathDB; PMID 19654003]
- hsa-miR-15b targets the mRNA of [this gene product] [miRDeathDB, ncRDeathDB; PMID 19956871]
- hsa-miR-15b-3p targets the mRNA of [this gene product] [miRDeathDB, ncRDeathDB; PMID 19956871]
- hsa-miR-195-3p targets the mRNA of [this gene product] [ncRDeathDB; PMID 21947305]
- hsa-miR-204-5p targets the mRNA of [this gene product] [miRTarBase; PMID 21282569]
- hsa-miR-214 targets the mRNA of [this gene product] [miRTarBase, ncRDeathDB; PMID 23337879]
- hsa-miR-214* targets the mRNA of [this gene product] [ncRDeathDB; PMID 23337879]
- hsa-miR-29c targets the mRNA of [this gene product] [ncRDeathDB; PMID 22850539]
- hsa-miR-29c-5p targets the mRNA of [this gene product] [ncRDeathDB; PMID 22850539]
- hsa-miR-335* targets the mRNA of [this gene product] [ncRDeathDB; PMID 23740614]
- hsa-miR-497-3p targets the mRNA of [this gene product] [ncRDeathDB; PMID 22969914]
- 11228183 inhibits [this gene product] [SIGNOR; PMID 17200714]
- 46930996 inhibits [this gene product] [SIGNOR; PMID 23515850]
- Small molecules without a cited paper, each acts on [this gene product]: 20279, 387447, 444795 [CancerDrugsDB]
- Binding partners, no direction known: [this gene product] [DIP, HINT, IntAct; PMID 22000515, 25371206]; CD79A [HuRI, IntAct; PMID 32296183]; FATE1 [HuRI, InnateDB, IntAct; PMID 25416956, 32296183]; KASH5 [HuRI, InnateDB, IntAct; PMID 25416956, 27107012, 32296183]; PMAIP1 [Lit-BM-17, SPIKE; PMID 15694340, 17145710]; TP53BP2 [DIP, DOMINO, HINT, IntAct, Lit-BM-17; PMID 18719108, 18448430]

Intercellular roles and location: intracellular, receptor, transmembrane, transmembrane predicted

Target: BCL2L2
Identifier: Q92843
Protein name: Bcl-2-like protein 2